Protein farnesyltransferase complex
Organism: Schizosaccharomyces pombe 972h-
Complex Portal accession: CPX-25759
Also called: CAAX-protein geranylgeranyltransferase complex

Catalyzes the transfer of a 15-carbon lipid, the farnesyl moiety, from farnesyl pyrophosphate to a cysteine at the fourth position from the C-terminus of several proteins having the C-terminal sequence Cys-aliphatic-aliphatic-X (CaaX box). The hydrophobic farnesyl moiety aids membrane attachment of the target proteins which include many essential signal transduction proteins, including members of the Ras superfamily. Farnesylation is essential both for normal functioning of these proteins, and for the transforming activity of oncogenic mutants.

Gene Ontology: protein farnesyltransferase complex (GO:0005965); protein farnesyltransferase activity (GO:0004660)

Components:
zinc(2+) (CHEBI:29105)
cpp1 (Protein farnesyltransferase subunit beta, UniProt O13782)
cwp1 (Protein farnesyltransferase/geranylgeranyltransferase type-1 subunit alpha, UniProt O60052)

EC: 2.5.1.58
Rhea reactions: RHEA:13345
Evidence: biological system reconstruction evidence based on inference from background scientific knowledge used in manual assertion (ECO:0005547)
References: PMID 10617635